Relations of Homo sapiens SH2D4A in Comparative Toxicogenomics Database, through Pathway Commons
Gene-to-gene relations here were derived automatically, often by joining two papers through a shared chemical. They need not mean that one gene acts on the other.

SH2D4A has its expression controlled by INS [PMID 28628672]; NOG [PMID 27188386].
SH2D4A is affected by (-)-epigallocatechin 3-gallate [PMID 22079256]; 2,3,7,8-tetrachlorodibenzodioxine [PMID 19933214, 20106945, 21215274, 21632981, 28922406]; 3-isobutyl-1-methyl-7H-xanthine [PMID 28628672]; CGP 52608 [PMID 28238834]; Lactic Acid [PMID 30851411]; N(alpha)-methyl-L-tryptophan [PMID 31054353]; S-(1,2-dichlorovinyl)-L-cysteine [PMID 35811015]; all-trans-retinoic acid [PMID 33167477]; benzo[a]pyrene [PMID 27901495]; benzo[a]pyrene diol epoxide I [PMID 19150397]; bis(2-ethylhexyl) phthalate [PMID 31163220]; calcitriol [PMID 21592394]; coumarin [PMID 35688186]; cyclosporin A [PMID 25562108]; dexamethasone [PMID 28628672]; dorsomorphin [PMID 27188386]; indometacin [PMID 28628672]; leflunomide [PMID 24136188, 28988120]; lipopolysaccharide [PMID 35811015]; mercury dibromide [PMID 27188386]; paracetamol [PMID 21420995, 33387578]; phenylmercury acetate [PMID 26272509, 27188386]; potassium chromate [PMID 22079256]; sunitinib [PMID 31533062]; tert-butyl hydroperoxide [PMID 15336504].
SH2D4A is affected by testosterone [PMID 21592394]; trichostatin A [PMID 24935251]; valproic acid [PMID 23179753, 24383497, 26272509, 27188386]; zoledronic acid [PMID 24714768].
SH2D4A is in a complex with RORA.